Type: peptide

Targets:
1. Nav1.4 [SCN4A] (inhibitor, inhibition; pIC50 7.0; human; PMID 30346167)
2. Nav1.5 [SCN5A] (inhibitor, inhibition; pIC50 5.2; human; PMID 30346167)
3. Nav1.6 [SCN8A] (inhibitor, inhibition; pIC50 6.2; human; PMID 30346167)
4. Nav1.7 [SCN9A] (inhibitor, inhibition, selective; pIC50 9.1; human; PMID 30346167)
5. Nav1.7 [Scn9a] (inhibitor, inhibition; pIC50 8.3; mouse; PMID 30346167)
6. Nav1.8 [SCN10A] (inhibitor, inhibition; pIC50 6.0; human; PMID 30346167)

Ligand: AM-6120